Possible Homo sapiens genes, matched automatically to the figure's text: SFRP1, SFRP2, WNT2, WNT1, CTNNB1, PREP
Possible Mus musculus genes, matched automatically to the figure's text: Sfrp2, Wnt2, Wnt1, Dpa, Ctnnb1, Prep

Caption: Cartoon summary of expression and anatomical data, and a model for phases of A/P axis re-organization. (A) Expression patterns of anterior and posterior wnt and sFRP genes in intact planarians. Dashed line; plane of amputation used to generate head and tail fragments. (B) Sequence of gene expression during posterior and anterior regeneration in head and tail fragments, respectively. (C) Sequence of gene expression during regeneration in the absence of stem cells. wnt1 is expressed at the wound site as normal. Despite a decrease in expression levels compared to controls, posterior and anterior markers are expressed anew and A/P axis re-organization begins. wnt11-5 expression dynamics are very similar in irradiated and unirradiated animals. (D) Gut remodeling appears to lag behind the molecular re-organization of the A/P axis and does not occur in the absence of stem cells. After 4 dpa, wnt11-5 expression expands towards the anterior in control and irradiated animals, but in the absence of stem cells wnt11-5 expansion does not halt and is instead expressed along the entire A/P axis. (E) A model that divides planarian A/P axis re-organization into 3 phases and integrates what is known about planarian regeneration. Apoptotic and proliferative spikes are observed within 12 hpa. Around 6–9 hpa, the wnt1 wound-specific expression response is observed. Finally, the A/P decision is made sometime within 1 dpa, which has been shown to involved the Hh-wnt/β-catenin pathways, gap junction signaling, calcium signaling, and Smed-prep. Aside from proliferation, Phase I does not depend upon regeneration or the presence of stem cells. Phase II involves a fading of the wnt1 wound response by 2 dpa, followed by another round of spikes in apoptosis and proliferation. Concurrently, cells of the fragment assess their new A/P position. Aside from the proliferative response, Phase II also does not depend upon stem cells or regeneration. Finally, Phase III involves an integration of new A/P address with the remodeling anatomy, including the gut. This Phase is dependent upon stem cells.
Paper: Expression of secreted Wnt pathway components reveals unexpected complexity of the planarian amputation response. Kyle A. Gurley, et al. Dev Biol. ;347(1):24-39. PMC2966944, F8
Pathway figure: Cartoon summary of expression and anatomical data, and a model for phases of A/P axis re-organization
